Pathway: riboflavin biosynthesis
Organism: Tropheryma whipplei (strain Twist) (Whipple's bacillus)

Class: Cofactor biosynthesis

Sub-pathway: riboflavin from 2-hydroxy-3-oxobutyl phosphate and 5-amino-6-(D-ribitylamino)uracil
Step 1 of 2: 6,7-dimethyl-8-ribityllumazine synthase, gene ribH (TWT_691), UniProt Q83FM6, EC 2.5.1.78
  (2S)-2-hydroxy-3-oxobutyl phosphate + 5-amino-6-(D-ribitylamino)uracil = 6,7-dimethyl-8-(1-D-ribityl)lumazine + phosphate + 2 H2O + H(+) [RHEA:26152]
  Function: Catalyzes the formation of 6,7-dimethyl-8-ribityllumazine by condensation of 5-amino-6-(D-ribitylamino)uracil with 3,4-dihydroxy-2-butanone 4-phosphate. This is the penultimate step in the biosynthesis of riboflavin.
  Evidence for the pathway: by sequence model
